Automatic matches of the figure's words to Homo sapiens gene names (unchecked): CXCL12, CXCR4, HDAC4, RAC1, PAK1, LIMK1

Caption: μOR regulation of CXCR4 working modelMorphine or other μ-opioids binding to μORs on cortical neurons activates a Gαi-protein pathway that leads to de-acidification of endolysosomes, and efflux of endolysosomal iron to the cytoplasm. This increases labile iron levels in the neuron, resulting in increased production of the iron storage proteins ferritin heavy chain (FHC) and ferritin light chain (FLC) through a post-transcriptional mechanism. In addition to its iron storage functions, FHC also associates with the homeostatic chemokine receptor CXCR4 and blocks its downstream signaling. Normally, CXCR4 activation by its natural ligand CXCL12 increases dendritic spine density in cortical neurons, which may occur through activation of several pathways. First, CXCR4 activation leads to HDAC4 translocation to the nucleus, which regulates several genes involved in synaptic activity. Specific knockdown of HDAC4 prevents CXCL12 from increasing dendritic spine density, suggesting that CXCL12/CXCR4 signaling regulates synaptic protein expression. Second, CXCL12 may activate the Rac1/PAK pathway in cortical neurons, resulting in phosphorylation of the actin severing protein cofilin. Phosphorylated cofilin is unable to break down the actin cytoskeleton, which may result in stabilization of actin-rich dendritic spines.
Paper: Opioid and Chemokine Regulation of Cortical Synaptodendritic Damage in HIV-Associated Neurocognitive Disorders. Bradley Nash, et al. Brain Res. ;1723:146409-146409. PMC6766413, F4
Pathway figure: μOR regulation of CXCR4 working modelMorphine or other μ-opioids binding to μORs on cortical neurons activates a GAi-protein pathway that leads to de-acidification of endolysosomes, and efflux of endolysosomal iron to the cytoplasm
